SLMAP (Homo sapiens): relations recorded in Comparative Toxicogenomics Database
Pathway Commons computed the links between genes from records about chemicals. Many just mean that two genes share a chemical or a treatment in the cited papers.

SLMAP has its expression controlled by PPARA [PMID 19710929].
SLMAP has its state changed by OGA.
SLMAP is affected by (-)-epigallocatechin 3-gallate [PMID 22079256]; 1-nitropyrene [PMID 19041380]; Arsenic [PMID 25304211]; FR900359 [PMID 37730182]; N(alpha)-methyl-L-tryptophan [PMID 31054353]; Resveratrol [PMID 23557933]; aflatoxin B1 [PMID 30157460]; atrazine [PMID 22378314]; benzo[a]pyrene [PMID 30157460]; benzo[a]pyrene diol epoxide I [PMID 19150397]; bisphenol A [PMID 31601247]; caffeine [PMID 35688186]; cisplatin [PMID 27594783]; copper(II) sulfate [PMID 19549813]; cyclosporin A [PMID 20106945]; doxorubicin [PMID 29803840]; enzyme inhibitor [PMID 23301498]; ethyl methanesulfonate [PMID 23649840]; formaldehyde [PMID 23649840]; hydrogen peroxide [PMID 18951874]; perfluorooctanoic acid [PMID 26879310]; pirinixic acid [PMID 19710929]; potassium chromate [PMID 22079256]; sunitinib [PMID 31533062]; theophylline [PMID 18951874].
SLMAP is affected by valproic acid [PMID 15901671, 23179753]; zoledronic acid [PMID 20977926].